Pathway figure: Postulated interaction between the insulin signaling pathway and activation of the pro-inflammatory cascade in the pathogenesis of insulin resistance in sepsis
Paper: Stress hyperglycemia: an essential survival response!. Paul E Marik, et al. Crit Care. 2013;17(2):305-305. PMC3672537, F2
Candidate Homo sapiens genes, from OCR of the figure and alias matching: LBP, TLR4, CD14, IRS1, TNF
Candidate Mus musculus genes, from OCR of the figure and alias matching: Lbp, Cd14, Tnf

Caption: Postulated interaction between the insulin signaling pathway and activation of the pro-inflammatory cascade in the pathogenesis of insulin resistance in sepsis. GLUT, glucose transporter; IκB, inhibitor κB; IKK, inhibitor κB kinase; IRS-1, insulin receptor substrate-1; LBP, lipopolysaccharide binding protein; LPS, lipopolysaccharide; NF-κB, nuclear factor-kappa B; NO, nitric oxide; TLR4, Toll-like receptor-4.
